Pathway figure: c-Met-induced epithelial carcinogenesis is initiated by the serine protease matriptase
Paper: c-Met-induced epithelial carcinogenesis is initiated by the serine protease matriptase. Roman Szabo, et al. Oncogene. 2011 Apr 28;30(17):2003-2016. PMC3084339, F7
Text mining of the figure suggests these Homo sapiens genes: MTOR, PIK3R6, PIK3R3, PIK3CD, PIK3CG, AKT2, AKT1, AKT3, PIK3CA, PIK3R5, PIK3CB, PIK3R4

Caption: 1. Mesenchymal cells located in close proximity to c-Met- and matriptase-expressing basal keratinocytes with high tumorigenic potential secrete single-chain proHGF/SF into the pericellular microenvironment. 2. ProHGF/SF binds c-Met with high affinity on the keratinocyte cell surface. 3. Matriptase cleaves and converts single-chain proHGF/SF to signaling-competent two-chain HGF/SF. 4. Matriptase-cleaved two-chain HGF/SF undergoes a conformational change that enables c-Met activation by autophosphorylation. 5. Activation of c-Met leads to recruitment of Gab1 and other effectors of c-Met signaling. 6. Gab1 recruitment initiates a pro-tumorgenic PI3K-Akt-mTor signaling pathway. 7. Activation of additional unidentified signaling pathway(s) located downstream from c-Met (hatched arrows) induces constitutive keratinocyte proliferation. Matriptase-induced mTor activation and mitogenic signaling, in combination with other epigenetic and genetic changes (ras-dependent and ras-independent), causes malignant transformation. The model is synthesized on the basis of data obtained in (7), and the current study.
